Ccdc12: innate immunity interactions
Curated in InnateDB. Organism: Mus musculus.

- Tal1 interacts with Ccdc12 (physical association; Ccdc12 dna). chromatin immunoprecipitation assay, hematopoietic progenitor cell, hematopoietic cell line, PMID 19346495